Bachmann2011_JAK2-STAT5_FeedbackControl (BioModels BIOMD0000000347)

Organism: Mus musculus
Publication: PMID 21772264
Annotated as: GO:0046425

This model is from the article:
Division of labor by dual feedback regulators controls JAK2/STAT5 signaling over broad ligand range.
Bachmann J, Raue A, Schilling M, Böhm ME, Kreutz C, Kaschek D, Busch H, Gretz N, Lehmann WD, Timmer J, Klingmüller U. Mol Syst Biol. 2011 Jul 19;7:516. 21772264 ,
Abstract:
Cellular signal transduction is governed by multiple feedback mechanisms to elicit robust cellular decisions. The specific contributions of individual feedback regulators, however, remain unclear. Based on extensive time-resolved data sets in primary erythroid progenitor cells, we established a dynamic pathway model to dissect the roles of the two transcriptional negative feedback regulators of the suppressor of cytokine signaling (SOCS) family, CIS and SOCS3, in JAK2/STAT5 signaling. Facilitated by the model, we calculated the STAT5 response for experimentally unobservable Epo concentrations and provide a quantitative link between cell survival and the integrated response of STAT5 in the nucleus. Model predictions show that the two feedbacks CIS and SOCS3 are most effective at different ligand concentration ranges due to their distinct inhibitory mechanisms. This divided function of dual feedback regulation enables control of STAT5 responses for Epo concentrations that can vary 1000-fold in vivo. Our modeling approach reveals dose-dependent feedback control as key property to regulate STAT5-mediated survival decisions over a broad range of ligand concentrations.

Compartments: cyt (size 0.4) GO:0005829; nuc (size 0.275) GO:0005634

Species
- EpoRJAK2: in cyt; initial 3.97622; UniProt P14753 Epor; UniProt Q62120 Jak2
- EpoRpJAK2: in cyt; initial 0; UniProt P14753 Epor; UniProt Q62120 Jak2; KEGG C00562
- p1EpoRpJAK2: in cyt; initial 0; UniProt P14753 Epor; UniProt Q62120 Jak2; KEGG C00562
- p2EpoRpJAK2: in cyt; initial 0; UniProt P14753 Epor; UniProt Q62120 Jak2; KEGG C00562
- p12EpoRpJAK2: in cyt; initial 0; UniProt P14753 Epor; UniProt Q62120 Jak2; KEGG C00562
- EpoRJAK2_CIS: in cyt; initial 0; UniProt P14753 Epor; UniProt Q62120 Jak2; UniProt Q62225 Cish
- SHP1: in cyt; initial 26.7251; UniProt P29351 Ptpn6
- SHP1Act: in cyt; initial 0; UniProt P29351 Ptpn6
- STAT5: in cyt; initial 79.7535; UniProt P42230 Stat5a
- pSTAT5: in cyt; initial 0; UniProt P42230 Stat5a; KEGG C00562
- npSTAT5: in nuc; initial 0; UniProt P42230 Stat5a; KEGG C00562
- CISnRNA1: in nuc; initial 0; CHEBI:33699
- CISnRNA2: in nuc; initial 0; CHEBI:33699
- CISnRNA3: in nuc; initial 0; CHEBI:33699
- CISnRNA4: in nuc; initial 0; CHEBI:33699
- CISnRNA5: in nuc; initial 0; CHEBI:33699
- CISRNA: in cyt; initial 0; CHEBI:33699
- CIS: in cyt; initial 0; UniProt Q62225 Cish
- SOCS3nRNA1: in nuc; initial 0; CHEBI:33699
- SOCS3nRNA2: in nuc; initial 0; CHEBI:33699
- SOCS3nRNA3: in nuc; initial 0; CHEBI:33699
- SOCS3nRNA4: in nuc; initial 0; CHEBI:33699
- SOCS3nRNA5: in nuc; initial 0; CHEBI:33699
- SOCS3RNA: in cyt; initial 0; CHEBI:33699
- SOCS3: in cyt; initial 0; UniProt O35718 Socs3
- Epo: in cyt; initial 1.24997e-07; UniProt P07321 Epo

Reactions
1. reaction_1 (phosphorylation): EpoRJAK2 => EpoRpJAK2
   modifiers: Epo (raises the rate), SOCS3 (lowers the rate)
   rate = JAK2ActEpo * Epo * EpoRJAK2 / (SOCS3Inh * SOCS3 / SOCS3Eqc + 1) * cyt
   GO:0016310
2. reaction_2 (dephosphorylation): EpoRpJAK2 => EpoRJAK2
   modifier: SHP1Act (raises the rate)
   rate = JAK2EpoRDeaSHP1 * SHP1Act * EpoRpJAK2 / init_SHP1 * cyt
   GO:0016311
3. reaction_3 (phosphorylation): EpoRpJAK2 => p1EpoRpJAK2
   modifier: SOCS3 (lowers the rate)
   rate = EpoRActJAK2 * EpoRpJAK2 / (SOCS3Inh * SOCS3 / SOCS3Eqc + 1) * cyt
   GO:0016310
4. reaction_4 (dephosphorylation): EpoRpJAK2 => p2EpoRpJAK2
   modifiers: EpoRJAK2_CIS (lowers the rate), SOCS3 (lowers the rate)
   rate = 3 * EpoRActJAK2 * EpoRpJAK2 / ((SOCS3Inh * SOCS3 / SOCS3Eqc + 1) * (EpoRCISInh * EpoRJAK2_CIS + 1)) * cyt
   GO:0016310
5. reaction_5 (phosphorylation): p1EpoRpJAK2 => p12EpoRpJAK2
   modifiers: EpoRJAK2_CIS (lowers the rate), SOCS3 (lowers the rate)
   rate = 3 * EpoRActJAK2 * p1EpoRpJAK2 / ((SOCS3Inh * SOCS3 / SOCS3Eqc + 1) * (EpoRCISInh * EpoRJAK2_CIS + 1)) * cyt
   GO:0016310
6. reaction_6 (phosphorylation): p2EpoRpJAK2 => p12EpoRpJAK2
   modifier: SOCS3 (lowers the rate)
   rate = EpoRActJAK2 * p2EpoRpJAK2 / (SOCS3Inh * SOCS3 / SOCS3Eqc + 1) * cyt
   GO:0016310
7. reaction_7 (dephosphorylation): p1EpoRpJAK2 => EpoRJAK2
   modifier: SHP1Act (raises the rate)
   rate = JAK2EpoRDeaSHP1 * SHP1Act * p1EpoRpJAK2 / init_SHP1 * cyt
   GO:0016311
8. reaction_8 (dephosphorylation): p2EpoRpJAK2 => EpoRJAK2
   modifier: SHP1Act (raises the rate)
   rate = JAK2EpoRDeaSHP1 * SHP1Act * p2EpoRpJAK2 / init_SHP1 * cyt
   GO:0016311
9. reaction_9 (dephosphorylation): p12EpoRpJAK2 => EpoRJAK2
   modifier: SHP1Act (raises the rate)
   rate = JAK2EpoRDeaSHP1 * SHP1Act * p12EpoRpJAK2 / init_SHP1 * cyt
   GO:0016311
10. reaction_10 (degradation): EpoRJAK2_CIS => (nothing)
   modifiers: p12EpoRpJAK2 (raises the rate), p1EpoRpJAK2 (raises the rate)
   rate = EpoRCISRemove * EpoRJAK2_CIS * (p12EpoRpJAK2 + p1EpoRpJAK2) / init_EpoRJAK2 * cyt
   GO:0009056
11. reaction_11 (conformational transition): SHP1 => SHP1Act
   modifiers: EpoRpJAK2 (raises the rate), p12EpoRpJAK2 (raises the rate), p1EpoRpJAK2 (raises the rate), p2EpoRpJAK2 (raises the rate)
   rate = SHP1ActEpoR * SHP1 * (EpoRpJAK2 + p12EpoRpJAK2 + p1EpoRpJAK2 + p2EpoRpJAK2) / init_EpoRJAK2 * cyt
12. reaction_12 (conformational transition): SHP1Act => SHP1
   rate = SHP1Dea * SHP1Act * cyt
13. reaction_13 (phosphorylation): STAT5 => pSTAT5
   modifiers: EpoRpJAK2 (raises the rate), SOCS3 (lowers the rate), p12EpoRpJAK2 (raises the rate), p1EpoRpJAK2 (raises the rate), p2EpoRpJAK2 (raises the rate)
   rate = STAT5ActJAK2 * STAT5 * (EpoRpJAK2 + p12EpoRpJAK2 + p1EpoRpJAK2 + p2EpoRpJAK2) / (init_EpoRJAK2 * (SOCS3Inh * SOCS3 / SOCS3Eqc + 1)) * cyt
   GO:0016310
14. reaction_14 (phosphorylation): STAT5 => pSTAT5
   modifiers: CIS (lowers the rate), SOCS3 (lowers the rate), p12EpoRpJAK2 (raises the rate), p1EpoRpJAK2 (raises the rate)
   rate = STAT5ActEpoR * STAT5 * (p12EpoRpJAK2 + p1EpoRpJAK2)^2 / (init_EpoRJAK2^2 * (CISInh * CIS / CISEqc + 1) * (SOCS3Inh * SOCS3 / SOCS3Eqc + 1)) * cyt
   GO:0016310
15. reaction_15 (transport): pSTAT5 => npSTAT5
   rate = STAT5Imp * pSTAT5 * cyt
   GO:0051169
16. reaction_16 (dephosphorylation): npSTAT5 => STAT5
   rate = STAT5Exp * npSTAT5 * nuc
   GO:0016311
17. reaction_17 (production): (nothing) => CISnRNA1
   modifier: npSTAT5 (raises the rate)
   rate = -CISRNAEqc * CISRNATurn * npSTAT5 * (ActD - 1) / init_STAT5 * nuc
   GO:0032774
18. reaction_18 (conversion): CISnRNA1 => CISnRNA2
   rate = CISRNADelay * CISnRNA1 * nuc
   GO:0009451
19. reaction_19 (conversion): CISnRNA2 => CISnRNA3
   rate = CISRNADelay * CISnRNA2 * nuc
   GO:0009451
20. reaction_20 (conversion): CISnRNA3 => CISnRNA4
   rate = CISRNADelay * CISnRNA3 * nuc
   GO:0009451
21. reaction_21 (conversion): CISnRNA4 => CISnRNA5
   rate = CISRNADelay * CISnRNA4 * nuc
   GO:0009451
22. reaction_22 (conversion): CISnRNA5 => CISRNA
   rate = CISRNADelay * CISnRNA5 * nuc
   GO:0009451
23. reaction_23 (degradation): CISRNA => (nothing)
   rate = CISRNATurn * CISRNA * cyt
   GO:0006401
24. reaction_24 (production): (nothing) => CIS
   modifier: CISRNA (raises the rate)
   rate = CISEqc * CISTurn * CISRNA / CISRNAEqc * cyt
   GO:0009058
25. reaction_25 (degradation): CIS => (nothing)
   rate = CISTurn * CIS * cyt
   GO:0006401
26. reaction_26 (production): (nothing) => CIS
   rate = CISoe * CISEqc * CISTurn * CISEqcOE
   GO:0009058
27. reaction_27 (production): (nothing) => SOCS3nRNA1
   modifier: npSTAT5 (raises the rate)
   rate = -SOCS3RNAEqc * SOCS3RNATurn * npSTAT5 * (ActD - 1) / init_STAT5 * nuc
   GO:0032774
28. reaction_28 (conversion): SOCS3nRNA1 => SOCS3nRNA2
   rate = SOCS3RNADelay * SOCS3nRNA1 * nuc
   GO:0009451
29. reaction_29 (conversion): SOCS3nRNA2 => SOCS3nRNA3
   rate = SOCS3RNADelay * SOCS3nRNA2 * nuc
   GO:0009451
30. reaction_30 (conversion): SOCS3nRNA3 => SOCS3nRNA4
   rate = SOCS3RNADelay * SOCS3nRNA3 * nuc
   GO:0009451
31. reaction_31 (conversion): SOCS3nRNA4 => SOCS3nRNA5
   rate = SOCS3RNADelay * SOCS3nRNA4 * nuc
   GO:0009451
32. reaction_32 (conversion): SOCS3nRNA5 => SOCS3RNA
   rate = SOCS3RNADelay * SOCS3nRNA5 * nuc
   GO:0009451
33. reaction_33 (degradation): SOCS3RNA => (nothing)
   rate = SOCS3RNATurn * SOCS3RNA * cyt
   GO:0006401
34. reaction_34 (production): (nothing) => SOCS3
   modifier: SOCS3RNA (raises the rate)
   rate = SOCS3Eqc * SOCS3Turn * SOCS3RNA / SOCS3RNAEqc * cyt
   GO:0009058
35. reaction_35 (degradation): SOCS3 => (nothing)
   rate = SOCS3Turn * SOCS3 * cyt
   GO:0006401
36. reaction_36 (production): (nothing) => SOCS3
   rate = SOCS3oe * SOCS3Eqc * SOCS3Turn * SOCS3EqcOE
   GO:0009058

Parameters
ActD = 0; CISEqc = 432.871; CISEqcOE = 0.530261; CISInh = 7.84653e+08; CISRNADelay = 0.144775; CISRNAEqc = 1; CISRNATurn = 1000; CISTurn = 0.00839842; CISoe = 0; EpoRActJAK2 = 0.267308; EpoRCISInh = 1e+06; EpoRCISRemove = 5.42932
JAK2ActEpo = 633253; JAK2EpoRDeaSHP1 = 142.722; SHP1ActEpoR = 0.001; SHP1Dea = 0.00816391; SOCS3Eqc = 173.653; SOCS3EqcOE = 0.679157; SOCS3Inh = 10.408; SOCS3RNADelay = 1.06465; SOCS3RNAEqc = 1; SOCS3RNATurn = 0.00830844; SOCS3Turn = 10000; SOCS3oe = 0
STAT5ActEpoR = 38.9757; STAT5ActJAK2 = 0.0780965; STAT5Exp = 0.0745155; STAT5Imp = 0.0268889; epo_level = 1.24997e-07; init_EpoRJAK2 = 3.97622; init_SHP1 = 26.7251; init_STAT5 = 79.7535